Metabolic pathways of EGCG in the gastrointestinal tract and liver: (A) In the stomach, EGCG is hydrolyzed by gastric esterases into epigallocatechin (EGC) and gallic acid (GA), marking the initiation of phase I metabolism
Tea Polyphenol Epigallocatechin Gallate and the Gut–Health Axis: Unraveling Structural Characteristics, Metabolic Pathways, and Systemic Benefits. Jiaying Yang, et al. Adv Nutr. 2025 Dec;16(12). PMC12651636, F1

The metabolic pathways of EGCG in the gastrointestinal tract and liver: (A) In the stomach, EGCG is hydrolyzed by gastric esterases into epigallocatechin (EGC) and gallic acid (GA), marking the initiation of phase I metabolism. (B) In the liver and small intestine, cytochrome P450 (CYP) enzymes oxidize EGCG to enhance its polarity, followed by phase II conjugation reactions. Methylation (via catechol-O-methyltransferase, COMT), glucuronidation (via UDP-glucuronosyltransferases, UGTs), and sulfation (via sulfotransferases, SULTs) improve water solubility, facilitating excretion via urine or bile. and (C) In the colon, gut microbes further metabolize GA and EGC. Flavonifractor plautii converts GA to pyrogallol (PG), whereas Adlercreutzia equolifaciens transforms GA to hydroxyphenylacetic acid (HPA). Eggerthella lenta and Eubacterium species cleave EGC’s C-ring to form trihydroxybinol (TriHB). CAT, catalase; EGCG, epigallocatechin gallate; P450, cytochrome P450; UDT, uridine diphosphate

Candidate Homo sapiens genes, from OCR of the figure and alias matching: GNGT2, GGCT, SMN1, CYP2B6, COMT, SLC35A2, UGT1A, UGT1A1, UGT1A2P, UGT1A3, UGT1A4, UGT1A5, UGT1A6, UGT1A7, UGT1A8, UGT1A9, UGT1A10, UGT1A11P, UGT1A12P, UGT1A13P, UGT2A1, UGT2A2, UGT2A3, UGT2B4, UGT2B7, UGT2B10, UGT2B11, UGT2B15, UGT2B17, UGT2B24P, UGT2B25P, UGT2B26P, UGT2B27P, UGT2B28, UGT2B29P, UGT3A1, UGT3A2, UGT8, CAT, CRAT
